Organism: Homo sapiens
Source: PanglaoDB, cell type

Members (44):
ACER2, ADGRG1, APELA, AQP2, AQP3, AQP4, AVPR2, CDH16, CDO1, CELSR2, CLDN4, FXYD4, FZD1, FZD7, GATA3, GPRC5B, GSTT1, HES1, HSD11B2, KCNE1, KCNJ1, KLK1, L1CAM, LGALS3, NPNT, NR3C2, PDZK1IP1, PELI2, PHACTR1, PTGES, RNF186, SCNN1A, SCNN1B, SCNN1G, SLC2A9, STC1, TACSTD2, TBCK, TMEM178A, TMEM229A, TMEM45B, TRPV5, TSPAN1, TSPAN8

Category: Principal cells